Mitochondrial biogenesis signaling pathway is a potential therapeutic target for myasthenia gravis via energy metabolism (Review)
The mitochondrial biogenesis signaling pathway is a potential therapeutic target for myasthenia gravis via energy metabolism (Review). Lingling Ke, et al. Exp Ther Med. 2021 Jul;22(1):702. PMC8120506, F1

Balance of the energy metabolism triggered by activation of AMPK. AMPK can be activated by the upstream kinases LKB1, CAMKK2, TAK1 and high AMP/ADP:ATP ratios, which maintain the body's energy balance by promoting catabolism and inhibiting anabolism. () Promoting catabolism: AMPK controls the biogenesis through phosphorylation of SIRT1 to activate PGC-1α, thereby affecting the energy metabolism of the body. P38 can also activate PGC-1α by phosphorylating ATF2 and MEF2. () Inhibition of anabolism: AMPK inhibits glycogen synthesis by inhibiting TBC1D1 to control the translation of GLUT4. AMPK inhibits fatty acid synthesis by suppressing ACC and SREBP1C. Arrow, activation. Bar-headed line, inhibition. AMPK, AMP-activated protein kinase; LKB1, Liver Kinase B1; CAMKK2, calcium/calmodulin dependent protein kinase kinase 2; TAK1, TGF-beta-activated kinase 1; SIRT1, sirtuin 1; PGC-1α, proliferator-activated receptor γ coactivator 1α; ATF2, activating transcription factor 2; MEF2, myocyte enhancer factor 2; GLUT4, glucose transporter type 4; TBC1D1, Tre-2/BUB2/cdc1 domain family 1; ACC, acetyl-CoA carboxylase; SREBP1C, sterol-regulatory element binding protein lC.

Automatic matches of the figure's words to Mus musculus gene names (unchecked): Atf2, Sirt1, Acc
